Target: FOLR1
Organism: Homo sapiens
Identifier: P15328
Protein name: Folate receptor alpha

Regulation collected from pathway and interaction resources:
1. LYN (Tyrosine-protein kinase Lyn) acts on FOLR1 [HPRD, PhosphoPoint; PMID 10633085]
2. SP1 (Transcription factor Sp1) induces transcription of FOLR1 [ExTRI, GEREDB, NTNU.Curated, TRRUST, DoRothEA confidence D; PMID 12566316, 17192405]
3. AR (Androgen receptor) induces transcription of FOLR1 [ExTRI, NTNU.Curated; PMID 20817090]
4. CEBPA (CCAAT/enhancer-binding protein alpha) induces transcription of FOLR1 [ExTRI, NTNU.Curated, PAZAR, DoRothEA confidence D; PMID 20817090]
5. E2F4 (Transcription factor E2F4) regulates transcription of FOLR1 [HTRIdb; PMID 17531812]
6. ESR1 (Estrogen receptor) represses transcription of FOLR1 [ExTRI, NTNU.Curated; PMID 12782587]
7. ESR2 (Estrogen receptor beta) induces transcription of FOLR1 [ExTRI, NTNU.Curated; PMID 12782587]
8. HNF1B (Hepatocyte nuclear factor 1-beta) induces transcription of FOLR1 [HTRI, HTRIdb, DoRothEA confidence D; PMID 12566316]
9. PGR (Progesterone receptor) induces transcription of FOLR1 [ExTRI, GEREDB, NTNU.Curated; PMID 17192405]
10. SP3 (Transcription factor Sp3) induces transcription of FOLR1 [ExTRI, NTNU.Curated; PMID 17192405]
11. SP4 (Transcription factor Sp4) induces transcription of FOLR1 [ExTRI, NTNU.Curated; PMID 17192405]
12. Small molecules without a cited paper, each acts on FOLR1: 126941, 5743 [CancerDrugsDB]

Intercellular roles and location: cell surface, extracellular, intracellular, peripheral, plasma membrane, plasma membrane peripheral, plasma membrane transmembrane, receptor, secreted, transmembrane, transmembrane predicted